Pathway figure: Adenosine-A1 Receptor Agonist Induced Hyperalgesic Priming Type II
Paper: Adenosine-A1 Receptor Agonist Induced Hyperalgesic Priming Type II. Dioneia Araldi, et al. Pain. ;157(3):698-709. PMC5048916, Fig. 8

Caption: As shown in “A” (left side), inflammatory stimuli, such as carrageenan, IL-6 or TNFα, applied at the terminal of the IB4-positive nociceptor, triggers the events that will lead to the development of Type I hyperalgesic priming. Activation of PKCε stimulates CPEB, release of calcium, activation of αCaMKII and local protein translation [; ; ; ; ], ultimately producing neuroplastic changes that are expressed as prolongation of the PGE2-induced hyperalgesia (A, right side). PGE2 hyperalgesia, which is dependent only on PKA in the normal state [], in the primed state is prolonged due to activation of an additional pathway involving Gαi-protein, PKCε and ERK/MEK []. In “B” (left side) the induction of Type II hyperalgesic priming by repeated activation of Gαi-protein coupled receptor in IB4-negative nociceptors is illustrated. The repeated administration of CPA (an A1-adenosine receptor agonist) or DAMGO (a mu-opioid receptor agonist)(*) [], stimulates a yet-to-be determined pathway that produces neuroplastic changes in the nociceptor, also expressed as prolongation of PGE2-induced hyperalgesia (B, right side). However, in contrast to Type I, in Type II priming the prolongation of PGE2-induced hyperalgesia involves the G-protein subunits αi or β/γ, depending on the inducer (**), PKA and Src. Abbreviations: IL-6, Interleukin 6; TNFα, tumor necrosis factor alpha; PKCε, protein kinase C epsilon; CPEB, cytoplasmic polyadenylation element binding protein; αCaMKII, α calmodulin-dependent protein kinase II; ERK/MEK, extracellular signal-related kinase (ERK)⁄mitogen-activated protein kinase (MEK); GPCR, G-protein coupled receptor; PGE2, prostaglandin-E2; PKA, protein kinase A; Src, Src tyrosine kinase.
